Hydroxymethylglutaryl-CoA synthase, cytoplasmic (gene HMGCS1, UniProt Q01581, HMDBP00053, locus 5p14-p13); also called 3-hydroxy-3-methylglutaryl coenzyme A synthase, HMG-CoA synthase

Organism: Homo sapiens
Type: enzyme
EC: 2.3.3.10
Location: Cytoplasm
General function: Involved in hydroxymethylglutaryl-CoA synthase activity
Specific function: This enzyme condenses acetyl-CoA with acetoacetyl-CoA to form HMG-CoA, which is the substrate for HMG-CoA reductase.
Domains: HMG_CoA_synt_C (PF08540), HMG_CoA_synt_N (PF01154)

Reactions
reaction R01978 (experimental data)

Pathways
(R)-mevalonate biosynthesis; Alendronate Action Pathway (SMP00095); Atorvastatin Action Pathway (SMP00131); Butanoate metabolism (map00650); Cerivastatin Action Pathway (SMP00111); CHILD Syndrome (SMP00387); Cholesteryl ester storage disease (SMP00508); Chondrodysplasia Punctata II, X Linked Dominant (CDPX2) (SMP00388); Desmosterolosis (SMP00386); Fluvastatin Action Pathway (SMP00119); Hyper-IgD syndrome (SMP00509); Hypercholesterolemia (SMP00209); Ibandronate Action Pathway (SMP00079); Lovastatin Action Pathway (SMP00099); Lysosomal Acid Lipase Deficiency (Wolman Disease) (SMP00319); Mevalonic aciduria (SMP00510); Pamidronate Action Pathway (SMP00117); Pravastatin Action Pathway (SMP00089); Risedronate Action Pathway (SMP00112); Rosuvastatin Action Pathway (SMP00092); Simvastatin Action Pathway (SMP00082); Smith-Lemli-Opitz Syndrome (SLOS) (SMP00389); Steroid Biosynthesis (SMP00023); Synthesis and degradation of ketone bodies (map00072); Terpenoid backbone biosynthesis (map00900); Valine, leucine and isoleucine degradation (map00280); Wolman disease (SMP00511); Zoledronate Action Pathway (SMP00107)

Associated metabolites
Acetoacetyl-CoA; Acetyl-CoA; 3-Hydroxy-3-methylglutaryl-CoA; Coenzyme A; Water; HMG-CoA

Gene Ontology
Biological process: cellular response to cholesterol; liver development; response to drug; response to purine-containing compound; cellular lipid metabolic process; brain development; male gonad development; response to vitamin E; cholesterol biosynthetic process; response to acid; isoprenoid biosynthetic process; cellular response to follicle-stimulating hormone stimulus; response to lipoprotein particle stimulus; response to low light intensity stimulus; response to tellurium ion
Cellular component: cytosol; plasma membrane; nucleus
Function: catalytic activity; transferase activity; transferase activity, transferring acyl groups; transferase activity, transferring acyl groups, acyl groups converted into alkyl on transfer; hydroxymethylglutaryl-coa synthase activity
Molecular function: drug binding; isomerase activity; hydroxymethylglutaryl-CoA synthase activity; organic acid binding
Process: metabolic process; primary metabolic process; lipid metabolic process; cellular lipid metabolic process; isoprenoid metabolic process; isoprenoid biosynthetic process

References
PMID 14702039, PMID 15489334, PMID 19608861, PMID 18669648, PMID 19690332, PMID 17081983, PMID 19413330, PMID 1358203, PMID 7913309